EC 4.1.1.104: 3-dehydro-4-phosphotetronate decarboxylase (BRENDA)
MetaCyc pathways: D-erythronate degradation I; D-erythronate degradation II; D-threonate degradation; L-threonate degradation

Protein in Cupriavidus necator: otnC (Q0KBC9) [Zhang 2016]
Natural substrates and products in Cupriavidus necator: 3-oxo-tetronate 4-phosphate -> dihydroxyacetone phosphate + CO2 [Zhang 2016]
kcat/KM in Cupriavidus necator: 0.21 mM-1 s-1 for 3-oxo-tetronate 4-phosphate (pH and temperature not specified in the publication) [Zhang 2016]
Names used in Cupriavidus necator: 3-oxo-tetronate 4-phosphate decarboxylase [Zhang 2016]; otnC [Zhang 2016]

Protein in Escherichia coli: otnC (A0A0H2VA12) [Zhang 2016]
Natural substrates and products in Escherichia coli: 3-oxo-tetronate 4-phosphate -> dihydroxyacetone phosphate + CO2 [Zhang 2016]
kcat/KM in Escherichia coli: 0.4 mM-1 s-1 for 3-oxo-tetronate 4-phosphate (pH and temperature not specified in the publication) [Zhang 2016]
Names used in Escherichia coli: 3-oxo-tetronate 4-phosphate decarboxylase [Zhang 2016]; otnC [Zhang 2016]

Protein in Haemophilus influenzae: otnC (Q57199) [Zhang 2016]
Natural substrates and products in Haemophilus influenzae: 3-oxo-tetronate 4-phosphate -> dihydroxyacetone phosphate + CO2 [Zhang 2016]
kcat/KM in Haemophilus influenzae: 13 mM-1 s-1 for 3-oxo-tetronate 4-phosphate (pH and temperature not specified in the publication) [Zhang 2016]
Names used in Haemophilus influenzae: 3-oxo-tetronate 4-phosphate decarboxylase [Zhang 2016]; otnC [Zhang 2016]

Protein in Pectobacterium atrosepticum: otnC (Q6CZ24) [Zhang 2016]
Natural substrates and products in Pectobacterium atrosepticum: 3-oxo-tetronate 4-phosphate -> dihydroxyacetone phosphate + CO2 [Zhang 2016]
kcat/KM in Pectobacterium atrosepticum: 2.3 mM-1 s-1 for 3-oxo-tetronate 4-phosphate (pH and temperature not specified in the publication) [Zhang 2016]
Names used in Pectobacterium atrosepticum: 3-oxo-tetronate 4-phosphate decarboxylase [Zhang 2016]; otnC [Zhang 2016]

Protein in Cupriavidus necator ATCC 17699: otnC (Q0KBC9) [Zhang 2016]
Natural substrates and products in Cupriavidus necator ATCC 17699: 3-oxo-tetronate 4-phosphate -> dihydroxyacetone phosphate + CO2 [Zhang 2016]

Protein in Escherichia coli ATCC 700928: otnC (A0A0H2VA12) [Zhang 2016]
Natural substrates and products in Escherichia coli ATCC 700928: 3-oxo-tetronate 4-phosphate -> dihydroxyacetone phosphate + CO2 [Zhang 2016]

Protein in Haemophilus influenzae ATCC 51907: otnC (Q57199) [Zhang 2016]
Natural substrates and products in Haemophilus influenzae ATCC 51907: 3-oxo-tetronate 4-phosphate -> dihydroxyacetone phosphate + CO2 [Zhang 2016]

Protein in Pectobacterium atrosepticum ATCC BAA-672: otnC (Q6CZ24) [Zhang 2016]
Natural substrates and products in Pectobacterium atrosepticum ATCC BAA-672: 3-oxo-tetronate 4-phosphate -> dihydroxyacetone phosphate + CO2 [Zhang 2016]

References:
[Zhang 2016] Zhang, X.; Carter, M.; Vetting, M.; Francisco, B.; Zhao, S.; Al-Obaidi, N.; Solbiati, J.; Thiaville, J.; Crecy-Lagard, V.; Jacobson, M.; Almo, S.; Gerlt, J. Assignment of function to a domain of unknown function DUF1537 is a new kinase family in catabolic pathways for acid sugars (2016), Proc. Natl. Acad. Sci. USA, 113, E4161-E4169 .